# Cholesterol Drug Metabolism Action Pathway (SMP0143891, PW145559)

Organism: Homo sapiens
Category: Drug Action

## Compounds and other labels in the diagram
Cholesterol